Organism: Rhodobacterales
Source: RegPrecise 3
Regulator type: Transcription factor
Genomes: Silicibacter TM1040 (7 genes); Sulfitobacter sp. EE-36 (7 genes); Oceanicola batsensis HTCC2597 (9 genes); Jannaschia sp. CCS1 (7 genes); Loktanella vestfoldensis SKA53 (2 genes); Oceanicola granulosus HTCC2516 (2 genes); Paracoccus denitrificans PD1222 (12 genes)
Most common sites: AAGTTTGCGCCCGCAAAGTT, TTCTTTACGCGCGTAAATTT, AACTAGACGCGCGTAAAATT, TATTTACCGCGCGACAAGTA, AACTTGTCACGCGTAAAATC, TTCTTTACGCGCGTCAAATT

Regulated gene orthologs, most conserved first:
- smoR (Transcriptional regulator for sorbitol and mannitol utilization, LacI family): 7 of 7 genomes (TM1040_0432, EE36_14657, OB2597_06120, Jann_2901, SKA53_11074, OG2516_17895, Pden_4846)
- smoE (Various polyols ABC transporter, substrate-binding protein): 7 of 7 genomes (TM1040_0431, EE36_14652, OB2597_06125, Jann_2902, SKA53_11098, OG2516_17900, Pden_4845)
- smoF (Various polyols ABC transporter, inner membrane component 1): 5 of 7 genomes (TM1040_0430, EE36_14647, OB2597_06135, Jann_2903, Pden_4844)
- smoG (ABC sorbitol/mannitol transporter, inner membrane component 2): 5 of 7 genomes (TM1040_0429, EE36_14642, OB2597_06140, Jann_2904, Pden_4843)
- smoK (Various polyols ABC transporter, ATP-binding component): 5 of 7 genomes (TM1040_0428, EE36_14637, OB2597_06145, Jann_2905, Pden_4842)
- smoS (Sorbitol dehydrogenase (EC 1.1.1.14)): 4 of 7 genomes (TM1040_0427, OB2597_06150, Jann_2906, Pden_4841)
- mtlK (Mannitol dehydrogenase (EC 1.1.1.67)): 4 of 7 genomes (TM1040_0426, EE36_14632, OB2597_06155, Jann_2907)
- mtlZ (Fructokinase (EC 2.7.1.4)): 2 of 7 genomes (EE36_14627, OB2597_06160)
- Pden_4851 (Putative sugar polyol ABC transporter, substrate-binding component): 1 of 7 genomes (Pden_4851)
- Pden_4850 (Putative sugar polyol ABC transporter, ATP-binding protein): 1 of 7 genomes (Pden_4850)
- Pden_4849 (Putative sugar polyol ABC transporter, permease components): 1 of 7 genomes (Pden_4849)
- scrK (Fructokinase (EC 2.7.1.4)): 1 of 7 genomes (Pden_4848)
- pfkZ (6-phosphofructokinase (EC 2.7.1.11), PF08013 family): 1 of 7 genomes (Pden_4847)
- smoD (Putative mannitol dehydrogenase (EC 1.1.1.67), similar to arabinitol dehydrogenase): 1 of 7 genomes (Pden_4840)

Regulog: SmoR - Rhodobacterales
Biological process: Sorbitol utilization; Mannitol utilization
Effector: Sorbitol
Regulator family: LacI
